SynGO synapse annotation of Ncam1
Organism: Rattus norvegicus
Type: Gene Ontology causal activity model
Rationale: NCAM antibodies and NCAM fragments blocks TBS-induced LTP.. Experimental description: Methods. Rat hippocampal slices (400um) were maintained in an interface chamber.
Gene products: Ncam1

Annotated activities:
1. activity of Ncam1 [field potential recording, immunodetection assay, over expression analysis: PMID 7997264]
   part of: modulation of chemical synaptic transmission (occurs in Schaffer collateral - CA1 synapse) [PMID 7997264]